EC 1.12.1.4: hydrogenase (NAD+, ferredoxin) (BRENDA)
Reaction: 2 H2 + NAD+ + 2 oxidized ferredoxin = 5 H+ + NADH + 2 reduced ferredoxin
Class: Oxidoreductases > Acting on hydrogen as donor > With NAD+ or NADP+ as acceptor
Synonyms: bifurcating [FeFe] hydrogenase, electron-bifurcating ferredoxin- and NAD-dependent hydrogenase, Fe-only hydrogenase, HydABC, HydC, HydF, iron hydrogenase, NAD(P)+-linked [FeFe]-hydrogenase, [FeFe]-hydrogenase, [FeFe]-type hydrogenase
MetaCyc pathways: hydrogen production I

Protein:
- Thermotoga maritima, Thermotoga maritima DSM 3109, Thermotoga neapolitana, Moorella thermoacetica, Ruminococcus albus, Ruminococcus albus DSM 20455, Thermotoga maritima MSB8 / DSM 3109 / ATCC 43589 [Schut 2009, Verhagen 2001, Berto 2012, Wang 2013, Zheng 2014, Maso 2015, Birrell 2016, Albertini 2014]

Natural substrates and products:
- H2 + NAD+ + oxidized ferredoxin -> H+ + NADH + reduced ferredoxin; Thermotoga maritima, Thermotoga maritima MSB8 / DSM 3109 / ATCC 43589 [Birrell 2016]
- NADH + H+ + reduced ferredoxin -> H2 + NAD+ + oxidized ferredoxin; Thermotoga maritima, Thermotoga maritima DSM 3109 [Verhagen 2001]
- NADH + H+ + reduced ferredoxin -> H2 + NAD+ + oxidized ferredoxin (the iron hydrogenase requires the presence of both electron carriers, NADH and ferredoxin, for catalysis of H2 production); Thermotoga maritima, Thermotoga maritima DSM 3109 [Schut 2009]

Substrates and products:
- NAD+ + 2 oxidized ferredoxin + 2 H2 -> NADH + 3 H+ + 2 reduced ferredoxin; Ruminococcus albus, Ruminococcus albus DSM 20455 [Zheng 2014]
- NAD+ + 2 oxidized ferredoxin + 2 H2 -> NADH + 3 H+ + 2 reduced ferredoxin (product: ferredoxin reduction with H2 is driven by the exergonic reduction of NAD+ (E0 -320 mV) with H2. In the absence of NAD+, ferredoxin is not reduced); Moorella thermoacetica [Wang 2013]
- NAD+ + 2 oxidized methyl viologen + 2 H2 -> NADH + 3 H+ + 2 reduced methyl viologen; Moorella thermoacetica [Wang 2013]
- NADH + 3 H+ + 2 reduced ferredoxin -> NAD+ + 2 oxidized ferredoxin + 2 H2 (product: per mol NADH, about 2 mol H2 is formed); Moorella thermoacetica [Wang 2013]
- NADH + 3 H+ + 2 reduced methyl viologen -> NAD+ + 2 oxidized methyl viologen + 2 H2; Moorella thermoacetica [Wang 2013]
- NADH + H+ + reduced methyl viologen -> H2 + NAD+ + oxidized methyl viologen; Thermotoga maritima [Schut 2009]
- sodium dithionite + H+ + reduced anthraquinone-2,6-disulfonic acid -> H2 + oxidized anthraquinone-2,6-disulfonic acid + ?; Thermotoga maritima, Thermotoga maritima DSM 3109 [Verhagen 2001]
- sodium dithionite + H+ + reduced methyl viologen -> H2 + oxidized methyl viologen + ?; Thermotoga maritima, Thermotoga maritima DSM 3109 [Verhagen 2001]

Cofactors:
- no cofactor: NADP+; Ruminococcus albus [Zheng 2014]
- 4Fe-4S-center (displays electron paramagnetic resonance signals characteristic of oxidized [3Fe-4S]+ cluster. Cysteine residues C302, C353, and C356 are strictly required for the binding of the [4Fe-4S] cluster, whereas the fourth ligand of the coordination sphere can vary depending on the molecular environment created by local residues and/or experimental conditions); Thermotoga neapolitana [Berto 2012]
- [2Fe-2S]-center; Thermotoga maritima [Birrell 2016]
- [4Fe-4S]-center; Thermotoga neapolitana [Maso 2015, Albertini 2014]
- flavin; Thermotoga maritima [Verhagen 2001]
- FMN; Thermotoga maritima [Schut 2009]
- FMN (purified enzyme contains 31 irons and 0.8 FMN per heterotrimer); Moorella thermoacetica [Wang 2013]
- iron-sulfur centre (subunit HydA (63 kDa) is predicted to harbor the H cluster, i.e., the [6Fe4S] hydrogenase active site, three [4Fe4S] clusters, and one [2Fe2S] cluster. Subunit HydB (67 kDa) is predicted to harbor three [4Fe4S] clusters, a flavin binding site, and an NAD binding site. HydC (17 kDa) is predicted to harbor one [2Fe2S] cluster); Moorella thermoacetica [Wang 2013]
- iron-sulfur centre (the alpha subunit contains two [2Fe-2S] clusters and three [4Fe-4S] clusters, the beta subunit contains three [4Fe-4S] clusters and one [2Fe-2S] clusters, the gamma subunit contains one [2Fe-2S] cluster); Thermotoga maritima [Schut 2009, Verhagen 2001]
- NAD+; Moorella thermoacetica, Ruminococcus albus [Wang 2013, Zheng 2014]
- NADH; Moorella thermoacetica, Ruminococcus albus [Wang 2013, Zheng 2014]

Metals and ions:
- Fe2+ (the holoprotein contains 31.1 mol iron per mol enzyme); Thermotoga maritima [Verhagen 2001]
- Iron (purified enzyme contains 31 irons and 0.8 FMN per heterotrimer); Moorella thermoacetica [Wang 2013]

KM:
- 0.2 mM for NAD+ (pH 7.5, 45°C); Moorella thermoacetica [Wang 2013]
- for H2 (apparent Km value for H2 is about 6% in the gas phase, pH 7.5, 45°C); Moorella thermoacetica [Wang 2013]

Specific activity:
- 195 µmol/min/mg (reduction of methyl viologen, pH 7.5, 45°C); Moorella thermoacetica [Wang 2013]
- 4.6 µmol/min/mg (oxidation of ferredoxin, pH 7.5, 45°C); Moorella thermoacetica [Wang 2013]
- 57.5 µmol/min/mg (reduction of ferredoxin, pH 7.5, 45°C); Moorella thermoacetica [Wang 2013]
- 60 µmol/min/mg (pH 7.0, 37°C); Ruminococcus albus [Zheng 2014]

Function:
- physiological function an active HydF GTPase domain is essential to produce a functional [FeFe]-hydrogenase; Thermotoga neapolitana [Maso 2015]

Localisation:
- cytoplasm; Thermotoga maritima [Schut 2009]

Variants:
- A85P (the mutant has an altered reduction potential compared to the wild type enzyme); Thermotoga maritima [Birrell 2016]
- C302S (mutant displays a very weak electron paramagnetic resonance signal); Thermotoga neapolitana [Berto 2012]
- C353S (mutant displays a very weak electron paramagnetic resonance signal); Thermotoga neapolitana [Berto 2012]
- C356S (mutant displays a very weak electron paramagnetic resonance signal); Thermotoga neapolitana [Berto 2012]
- H304A (similar to wild-type, mutant exhibits electron paramagnetic resonance signals characteristic of oxidized [3Fe-4S]+ cluster); Thermotoga neapolitana [Berto 2012]
- H352A (similar to wild-type, mutant exhibits electron paramagnetic resonance signals characteristic of oxidized [3Fe-4S]+ cluster); Thermotoga neapolitana [Berto 2012]
- V131N (the mutant has an altered reduction potential compared to the wild type enzyme); Thermotoga maritima [Birrell 2016]

Subunits:
- x * 50000, subunit HydF, SDS-PAGE; Thermotoga neapolitana [Albertini 2014]
- heterohexamer (2 * 67000, subunit HydB, plus 2 * 63000, subunit HydA, plus 2 * 17000, subunit HydC, SDS-PAGE); Moorella thermoacetica [Wang 2013]
- heterotrimer; Thermotoga maritima [Schut 2009]
- heterotrimer (1 * 72248 + 1 * 68676 + 1 * 18025, calculated from amino acid sequence); Thermotoga maritima [Verhagen 2001]
- heterotrimer (1 * 73000 + 1 * 68000 + 1 * 19000, SDS-PAGE); Thermotoga maritima [Verhagen 2001]
- multimer (x * 68000, subunit HdB, plus x * 64000, subunit HydA, plus x * 18000, subunit HydC); Ruminococcus albus [Zheng 2014]
- x * 25000, subunit HydF, SDS-PAGE; Thermotoga neapolitana [Maso 2015]

Molecular weight:
- 158900 Da (gel filtration); Thermotoga maritima [Verhagen 2001]
- 160000 Da (calculated from amino acid sequence); Thermotoga maritima [Verhagen 2001]
- 17000 Da; Moorella thermoacetica [Wang 2013]
- 18000 Da; Ruminococcus albus [Zheng 2014]
- 18025 Da (1 * 72248 + 1 * 68676 + 1 * 18025, calculated from amino acid sequence); Thermotoga maritima [Verhagen 2001]
- 19000 Da (1 * 73000 + 1 * 68000 + 1 * 19000, SDS-PAGE); Thermotoga maritima [Verhagen 2001]
- 300000 Da (gel filtration); Moorella thermoacetica [Wang 2013]
- 63000 Da; Moorella thermoacetica [Wang 2013]
- 64000 Da; Ruminococcus albus [Zheng 2014]
- 67000 Da; Moorella thermoacetica [Wang 2013]
- 68000 Da; Ruminococcus albus [Zheng 2014]
- 68000 Da (1 * 73000 + 1 * 68000 + 1 * 19000, SDS-PAGE); Thermotoga maritima [Verhagen 2001]
- 68676 Da (1 * 72248 + 1 * 68676 + 1 * 18025, calculated from amino acid sequence); Thermotoga maritima [Verhagen 2001]
- 72248 Da (1 * 72248 + 1 * 68676 + 1 * 18025, calculated from amino acid sequence); Thermotoga maritima [Verhagen 2001]
- 73000 Da (1 * 73000 + 1 * 68000 + 1 * 19000, SDS-PAGE); Thermotoga maritima [Verhagen 2001]

Cloning:
- expressed in Escherichia coli BL21(DE3) cells; Thermotoga maritima [Birrell 2016]
- expressed in Escherichia coli Rosetta (DE3) cells; Thermotoga neapolitana [Maso 2015, Albertini 2014]
- expression in Escherichia coli; Thermotoga neapolitana [Berto 2012]

Purification:
- DEAE-Sepharose column chromatography, Q-Sepharose column chromatography, hydroxyapatite column chromatography, phenyl-Sepharose column chromatography, and Superdex 200 gel filtration; Thermotoga maritima [Verhagen 2001]
- nickel affinity column chromatography and Superdex 200 gel filtration; Thermotoga neapolitana [Albertini 2014]
- nickel affinity column chromatography, and Superose 12 gel filtration; Thermotoga neapolitana [Maso 2015]
- streptactin column chromatography; Thermotoga maritima [Birrell 2016]
- under strictly anoxic conditions, the enzyme is inactivated in the presence of even trace amounts of O2; Moorella thermoacetica [Wang 2013]

Names used:
- [FeFe]-hydrogenase; Thermotoga neapolitana [Maso 2015, Albertini 2014]
- [FeFe]-type hydrogenase; Thermotoga maritima [Schut 2009]
- bifurcating [FeFe] hydrogenase; Thermotoga maritima [Schut 2009]
- electron-bifurcating ferredoxin- and NAD-dependent hydrogenase; Moorella thermoacetica [Wang 2013]
- Fe-only hydrogenase; Thermotoga maritima [Verhagen 2001]
- HydABC; Moorella thermoacetica, Ruminococcus albus [Wang 2013, Zheng 2014]
- HydC (gamma subunit); Thermotoga maritima [Birrell 2016]
- HydF; Thermotoga neapolitana [Berto 2012, Maso 2015, Albertini 2014]
- iron hydrogenase; Thermotoga maritima [Schut 2009]
- NAD(P)+-linked [FeFe]-hydrogenase; Thermotoga maritima [Birrell 2016]

References:
[Schut 2009] Schut, G.J.; Adams, M.W. The iron-hydrogenase of Thermotoga maritima utilizes ferredoxin and NADH synergistically: a new perspective on anaerobic hydrogen production (2009), J. Bacteriol., 191, 4451-4457.
[Verhagen 2001] Verhagen, M.; Adams, M. Fe-only hydrogenase from Thermotoga maritima (2001), Methods Enzymol., 331, 216-226.
[Berto 2012] Berto, P.; Di Valentin, M.; Cendron, L.; Vallese, F.; Albertini, M.; Salvadori, E.; Giacometti, G.M.; Carbonera, D.; Costantini, P. The [4Fe-4S]-cluster coordination of [FeFe]-hydrogenase maturation protein HydF as revealed by EPR and HYSCORE spectroscopies (2012), Biochim. Biophys. Acta, 1817, 2149-2157.
[Wang 2013] Wang, S.; Huang, H.; Kahnt, J.; Thauer, R.K. A reversible electron-bifurcating ferredoxin- and NAD-dependent [FeFe]-hydrogenase (HydABC) in Moorella thermoacetica (2013), J. Bacteriol., 195, 1267-1275.
[Zheng 2014] Zheng, Y.; Kahnt, J.; Kwon, I.H.; Mackie, R.I.; Thauer, R.K. Hydrogen formation and its regulation in Ruminococcus albus: Involvement of an electron-bifurcating [FeFe]-hydrogenase, of a non-electron-bifurcating [FeFe]-hydrogenase, and of a putative hydrogen-sensing [FeFe]-hydrogenase (2014), J. Bacteriol., 196, 3840-3852.
[Maso 2015] Maso, L.; Galazzo, L.; Vallese, F.; Di Valentin, M.; Albertini, M.; De Rosa, E.; Giacometti, G.; Costantini, P.; Carbonera, D. A conformational study of the GTPase domain of [FeFe]-hydrogenase maturation protein HydF by PELDOR spectroscopy (2015), Appl. Magn. Reson., 46, 465-479 .
[Birrell 2016] Birrell, J.A.; Laurich, C.; Reijerse, E.J.; Ogata, H.; Lubitz, W. Importance of hydrogen bonding in fine tuning the [2Fe-2S] cluster redox potential of HydC from Thermotoga maritima (2016), Biochemistry, 55, 4344-4355 .
[Albertini 2014] Albertini, M.; Vallese, F.; Di Valentin, M.; Berto, P.; Giacometti, G.; Costantini, P.; Carbonera, D. The proton iron-sulfur cluster environment of the [FeFe]-hydrogenase maturation protein HydF from Thermotoga neapolitana (2014), Int. J. Hydrogen Energy, 39, 18574-18582 .